# quorum regulatory RNA Qrr
KEGG ortholog K15851
Symbol: qrr

Pathways
- Two-component system (map02020)
- Quorum sensing (map02024)
- Biofilm formation - Vibrio cholerae (map05111)

Functional classification
- KEGG Orthology (KO) > Brite Hierarchies > RNA family > Non-coding RNAs
- Non-coding RNAs > Other prokaryotic RNA > Small regulatory RNA

References
- Teng SW et al. Active regulation of receptor ratios controls integration of quorum-sensing signals in Vibrio harveyi. Mol Syst Biol 7:491 (2011) doi:10.1038/msb.2011.30
- Tala A et al. Exposure to static magnetic field stimulates quorum sensing circuit in luminescent Vibrio strains of the Harveyi clade. PLoS One 9:e100825 (2014) doi:10.1371/journal.pone.0100825
